Reaction: H2O + 1-Palmitoyl-2-(10-pyrenyldecanoyl)-sn-glycero-3-monomethyl phosphatidic acid <-> 1-Palmitoylglycero-3-monomethyl phosphatidic acid + 10-Pyren-1-yldecanoic acid (SABIO-RK)

Crotalus durissus terrificus: phospholipase A2 (EC 3.1.1.4).
  H2O + 1-Palmitoyl-2-(10-pyrenyldecanoyl)-sn-glycero-3-monomethyl phosphatidic acid => 1-Palmitoylglycero-3-monomethyl phosphatidic acid + 10-Pyren-1-yldecanoic acid; rate law Michaelis-Menten; pH 7.4; Km(1-Palmitoyl-2-(10-pyrenyldecanoyl)-sn-glycero-3-monomethyl phosphatidic acid) 2e-07 ± 5e-08 M, Vmax 0.00015 ± 3.333e-05 mol s^-1 g^-1
Crotalus durissus terrificus: phospholipase A2 (EC 3.1.1.4). Source: Comparison of crotoxin isoforms reveals that stability of the complex plays a major role in its pharmacological action (PMID 8513799).
  1-Palmitoyl-2-(10-pyrenyldecanoyl)-sn-glycero-3-monomethyl phosphatidic acid + H2O => 1-Palmitoylglycero-3-monomethyl phosphatidic acid + 10-Pyren-1-yldecanoic acid; tissue venom; rate law Michaelis-Menten; pH 7.4; Vmax 0.0003283 ± 3.333e-05 mol s^-1 g^-1, Km(1-Palmitoyl-2-(10-pyrenyldecanoyl)-sn-glycero-3-monomethyl phosphatidic acid) 6e-08 ± 3e-08 M
Crotalus durissus terrificus: phospholipase A2 (EC 3.1.1.4), P08878. Source: Comparison of crotoxin isoforms reveals that stability of the complex plays a major role in its pharmacological action (PMID 8513799).
  H2O + 1-Palmitoyl-2-(10-pyrenyldecanoyl)-sn-glycero-3-monomethyl phosphatidic acid => 1-Palmitoylglycero-3-monomethyl phosphatidic acid + 10-Pyren-1-yldecanoic acid; tissue venom; rate law Michaelis-Menten; pH 7.4; Kd(unknown compound) 5e-09 ± 2e-09 M, Vmax 7.667e-05 ± 1.667e-05 mol s^-1 g^-1, Km(1-Palmitoyl-2-(10-pyrenyldecanoyl)-sn-glycero-3-monomethyl phosphatidic acid) 3.5e-07 ± 5e-08 M
  1-Palmitoyl-2-(10-pyrenyldecanoyl)-sn-glycero-3-monomethyl phosphatidic acid + H2O => 1-Palmitoylglycero-3-monomethyl phosphatidic acid + 10-Pyren-1-yldecanoic acid; tissue venom; rate law Michaelis-Menten; pH 7.4; Vmax 6.667e-05 ± 1.667e-05 mol s^-1 g^-1, Kd(unknown compound) 4e-09 ± 2e-09 M, Km(1-Palmitoyl-2-(10-pyrenyldecanoyl)-sn-glycero-3-monomethyl phosphatidic acid) 3e-07 ± 1e-06 M
Crotalus durissus terrificus: phospholipase A2 (EC 3.1.1.4), P08878, P0CG56. Source: Comparison of crotoxin isoforms reveals that stability of the complex plays a major role in its pharmacological action (PMID 8513799).
  1-Palmitoyl-2-(10-pyrenyldecanoyl)-sn-glycero-3-monomethyl phosphatidic acid + H2O => 1-Palmitoylglycero-3-monomethyl phosphatidic acid + 10-Pyren-1-yldecanoic acid; tissue venom; rate law Michaelis-Menten; pH 7.4; Vmax 0.0001667 ± 3.333e-05 mol s^-1 g^-1, Kd(unknown compound) 5e-09 ± 2e-09 M, Km(1-Palmitoyl-2-(10-pyrenyldecanoyl)-sn-glycero-3-monomethyl phosphatidic acid) 3e-07 ± 1e-07 M
Crotalus durissus terrificus: phospholipase A2 (EC 3.1.1.4), P08878, P24027. Source: Comparison of crotoxin isoforms reveals that stability of the complex plays a major role in its pharmacological action (PMID 8513799).
  H2O + 1-Palmitoyl-2-(10-pyrenyldecanoyl)-sn-glycero-3-monomethyl phosphatidic acid => 10-Pyren-1-yldecanoic acid + 1-Palmitoylglycero-3-monomethyl phosphatidic acid; tissue venom; rate law Michaelis-Menten; pH 7.4; Km(1-Palmitoyl-2-(10-pyrenyldecanoyl)-sn-glycero-3-monomethyl phosphatidic acid) 5e-08 ± 3e-08 M, Vmax 0.0004167 ± 3.333e-05 mol s^-1 g^-1, Kd(unknown compound) 2.8e-08 ± 3e-09 M
  1-Palmitoyl-2-(10-pyrenyldecanoyl)-sn-glycero-3-monomethyl phosphatidic acid + H2O => 1-Palmitoylglycero-3-monomethyl phosphatidic acid + 10-Pyren-1-yldecanoic acid; tissue venom; rate law Michaelis-Menten; pH 7.4; Vmax 0.0004 ± 1.667e-05 mol s^-1 g^-1, Km(1-Palmitoyl-2-(10-pyrenyldecanoyl)-sn-glycero-3-monomethyl phosphatidic acid) 5e-08 ± 2e-08 M, Kd(unknown compound) 2.2e-08 ± 2e-09 M
Crotalus durissus terrificus: phospholipase A2 (EC 3.1.1.4), P08878, P62022. Source: Comparison of crotoxin isoforms reveals that stability of the complex plays a major role in its pharmacological action (PMID 8513799).
  1-Palmitoyl-2-(10-pyrenyldecanoyl)-sn-glycero-3-monomethyl phosphatidic acid + H2O => 10-Pyren-1-yldecanoic acid + 1-Palmitoylglycero-3-monomethyl phosphatidic acid; tissue venom; rate law Michaelis-Menten; pH 7.4; Km(1-Palmitoyl-2-(10-pyrenyldecanoyl)-sn-glycero-3-monomethyl phosphatidic acid) 2.2e-07 ± 5e-08 M, Vmax 0.0001167 ± 1.667e-05 mol s^-1 g^-1, Kd(unknown compound) 5e-09 ± 1.5e-09 M
  H2O + 1-Palmitoyl-2-(10-pyrenyldecanoyl)-sn-glycero-3-monomethyl phosphatidic acid => 1-Palmitoylglycero-3-monomethyl phosphatidic acid + 10-Pyren-1-yldecanoic acid; tissue venom; rate law Michaelis-Menten; pH 7.4; Kd(unknown compound) 3.5e-09 ± 1e-09 M, Km(1-Palmitoyl-2-(10-pyrenyldecanoyl)-sn-glycero-3-monomethyl phosphatidic acid) 2e-07 ± 5e-08 M, Vmax 0.00011 ± 1.667e-05 mol s^-1 g^-1
Crotalus durissus terrificus: phospholipase A2 (EC 3.1.1.4), P0CG56. Source: Comparison of crotoxin isoforms reveals that stability of the complex plays a major role in its pharmacological action (PMID 8513799).
  1-Palmitoyl-2-(10-pyrenyldecanoyl)-sn-glycero-3-monomethyl phosphatidic acid + H2O => 10-Pyren-1-yldecanoic acid + 1-Palmitoylglycero-3-monomethyl phosphatidic acid; tissue venom; rate law Michaelis-Menten; pH 7.4; Km(1-Palmitoyl-2-(10-pyrenyldecanoyl)-sn-glycero-3-monomethyl phosphatidic acid) 7e-08 ± 2e-08 M, Vmax 0.0003667 ± 3.333e-05 mol s^-1 g^-1
Crotalus durissus terrificus: phospholipase A2 (EC 3.1.1.4), P24027. Source: Comparison of crotoxin isoforms reveals that stability of the complex plays a major role in its pharmacological action (PMID 8513799).
  1-Palmitoyl-2-(10-pyrenyldecanoyl)-sn-glycero-3-monomethyl phosphatidic acid + H2O => 10-Pyren-1-yldecanoic acid + 1-Palmitoylglycero-3-monomethyl phosphatidic acid; tissue venom; rate law Michaelis-Menten; pH 7.5; Vmax 0.0004 ± 3.333e-05 mol s^-1 g^-1, Km(1-Palmitoyl-2-(10-pyrenyldecanoyl)-sn-glycero-3-monomethyl phosphatidic acid) 6e-08 ± 2e-08 M
Crotalus durissus terrificus: phospholipase A2 (EC 3.1.1.4), P62022. Source: Comparison of crotoxin isoforms reveals that stability of the complex plays a major role in its pharmacological action (PMID 8513799).
  H2O + 1-Palmitoyl-2-(10-pyrenyldecanoyl)-sn-glycero-3-monomethyl phosphatidic acid => 1-Palmitoylglycero-3-monomethyl phosphatidic acid + 10-Pyren-1-yldecanoic acid; tissue venom; rate law Michaelis-Menten; pH 7.4; Vmax 0.0003 ± 3.333e-05 mol s^-1 g^-1, Km(1-Palmitoyl-2-(10-pyrenyldecanoyl)-sn-glycero-3-monomethyl phosphatidic acid) 7e-08 ± 2e-08 M